# Landomycin D <=> Landomycin E
KEGG reaction R09349

Equation:
Landomycin D <=> Landomycin E

Compounds:
Landomycin D (C18684, C31H34O12)
Landomycin E (C18685, C37H44O14)

Substrate-product pairs:
Landomycin D / Landomycin E (RC00049)

Pathways:
Biosynthesis of type II polyketide products (map01057)
Biosynthesis of secondary metabolites (map01110)

Orthologs:
L-rhodinosyltransferase (lndGT4, lanGT4, K15935)

Comment:
L-rhodinosyltransferase, lndGT4
iteratively acting L-rhodinosyltransferase, lanGT4 (also R09362)
